AMP biosynthesis via de novo pathway in Variovorax paradoxus (strain S110)

Class: Purine metabolism

Sub-pathway: AMP from IMP
Step 1 of 2: Adenylosuccinate synthetase, gene purA (Vapar_2198), UniProt C5CXH7, EC 6.3.4.4
  IMP + L-aspartate + GTP = N(6)-(1,2-dicarboxyethyl)-AMP + GDP + phosphate + 2 H(+) [RHEA:15753]
  Cofactors: Mg(2+)
  Location: Cytoplasm
  Evidence for the pathway: by sequence model
